MNXR180482: Lumped Ornithine Synthesis

Reaction: acetyl-CoA (MNXM1104266) + ATP (MNXM3) + NADPH (MNXM738702) + 2 L-glutamate (MNXM741173) + H2O (WATER) = 2-oxoglutarate (MNXM1368744) + H(+) (MNXM1) + acetate (MNXM26) + ADP (MNXM40333) + NADP(+) (MNXM5) + CoA (MNXM727276) + ornithine (MNXM741174) + phosphate (MNXM9)
Mass and charge balanced.
EC numbers: 1.2.1.38 (N-acetyl-gamma-glutamyl-phosphate reductase); 2.3.1.11 (thioethanolamine S-acetyltransferase); 2.6.1.11 (acetylornithine transaminase); 2.7.2.8 (acetylglutamate kinase); 3.5.1.16 (acetylornithine deacetylase)

The same reaction in each source database:
- ModelSEED rxn33990 (Lumped Ornithine Synthesis; JM_Cre_374): H2O + ATP + NADPH + Acetyl-CoA + 2 L-Glutamate = NADP + ADP + Phosphate + CoA + 2-Oxoglutarate + Acetate + Ornithine
